HADH, hydroxyacyl-CoA dehydrogenase (Homo sapiens)
==================================================

Lipid-related gene in the LIPID MAPS Proteome Database (LMP002407). Gene ID 3033. UniProt Q16836.

Synonyms: HAD; HADH1; HADHSC; HCDH; HHF4; MSCHAD; SCHAD
Alternate names: hydroxyacyl-coenzyme A dehydrogenase, mitochondrial; short-chain 3-hydroxyacyl-CoA dehydrogenase; L-3-hydroxyacyl-Coenzyme A dehydrogenase, short chain; medium and short-chain L-3-hydroxyacyl-coenzyme A dehydrogenase
Map Location: 4q22-q26
EC Number: 1.1.1.35
Summary: This gene is a member of the 3-hydroxyacyl-CoA dehydrogenase gene family. The encoded protein functions in the mitochondrial matrix to catalyze the oxidation of straight-chain 3-hydroxyacyl-CoAs as part of the beta-oxidation pathway. Its enzymatic activity is highest with medium-chain-length fatty acids. Mutations in this gene cause one form of familial hyperinsulinemic hypoglycemia. The human genome contains a related pseudogene of this gene on chromosome 15. [provided by RefSeq, May 2010]
Catalytic Activity: (S)-3-hydroxyacyl-CoA + NAD(+) = 3-oxoacyl-CoA + NADH.
Disease: 3-alpha-hydroxyacyl-CoA dehydrogenase deficiency (HADH deficiency) [MIM
Disease: Familial hyperinsulinemic hypoglycemia 4 (HHF4) [MIM
Function: Plays an essential role in the mitochondrial beta- oxidation of short chain fatty acids. Exerts it highest activity toward 3-hydroxybutyryl-CoA.
Pathway: Lipid metabolism; fatty acid beta-oxidation.
Ptm: Succinylation at Lys-81, adjacent to a coenzyme A binding site. Desuccinylated by SIRT5 (By similarity).
Similarity: Belongs to the 3-hydroxyacyl-CoA dehydrogenase family.
Subcellular Location: Mitochondrion matrix.
Subunit: Homodimer. {ECO
Tissue Specificity: Expressed in liver, kidney, pancreas, heart and skeletal muscle.
GO function: 3-hydroxyacyl-CoA dehydrogenase activity (TAS); NAD+ binding (IEA)
GO process: cellular lipid metabolic process (TAS); fatty acid beta-oxidation (TAS); negative regulation of insulin secretion (IEA); response to activity (IEA); response to drug (IEA); response to insulin (IEA); small molecule metabolic process (TAS)
GO component: cytoplasm (IDA); mitochondrial inner membrane (IEA); mitochondrial matrix (TAS); mitochondrion (IDA); nucleus (IDA)
Domains: 3-hydroxyacyl-CoA dehydrogenase; 3-hydroxyacyl-CoA dehydrogenase, C-terminal; 3-hydroxyacyl-CoA dehydrogenase, NAD binding; 3-hydroxyacyl-CoA dehydrogenase, conserved site; 6-phosphogluconate dehydrogenase, C-terminal-like; Dehydrogenase, multihelical; NAD(P)-binding domain